Organism: Homo sapiens

Complexes listed under this subunit:
- [this subunit] x2 [PDB; PDB:4p60]

Subunit: SLC25A12